Organism: Homo sapiens
Source: TRRUST v2
Content: regulatory links found by sentence-based text mining and checked by hand

Targets, direction not stated (1):
- ODC1 (ornithine decarboxylase 1): PMID 19789310

Transcription factor: MXD4 (MAX dimerization protein 4)
